Reaction catalysed:
- glycine + acetyl-CoA = (2S)-2-amino-3-oxobutanoate + CoA
Rhea reactions: glycine + acetyl-CoA = (2S)-2-amino-3-oxobutanoate + CoA (RHEA:20736)
Cofactors recorded on its proteins: pyridoxal 5'-phosphate (8)
Pathways recorded on its proteins:
- Amino-acid degradation; L-threonine degradation via oxydo-reductase pathway; glycine from L-threonine (6)
- Cofactor biosynthesis; biotin biosynthesis (1)

Swiss-Prot proteins (8 in 8 organisms):
- Bos taurus (Bovine): GCAT (Q0P5L8)
- Escherichia coli (strain K12): kbl (P0AB77)
- Escherichia coli O157:H7: kbl (P0AB78)
- Homo sapiens (Human): GCAT (O75600)
- Mus musculus (Mouse): Gcat (O88986)
- Salmonella typhimurium (strain LT2 / SGSC1412 / ATCC 700720): kbl (P37419)
- Shigella flexneri: kbl (P0AB79)
- Thermus thermophilus (strain ATCC 27634 / DSM 579 / HB8): TTHA1582 (Q5SHZ8)

This is EC 2.3.1.29, glycine C-acetyltransferase.
Other names: 2-amino-3-ketobutyrate coenzyme A ligase
Class: Transferases (EC 2.-.-.-) > Acyltransferases (EC 2.3.-.-) > Transferring groups other than amino-acyl groups (EC 2.3.1.-)
Comments:
- Acts in concert with EC 1.1.1.103 in the degradation of threonine to form glycine.
- This threonine degradation pathway is common to prokaryotic and eukaryotic cells and the two enzymes involved form a complex.
